# cob(II)yrinic acid-a,c-diamide:FMN oxidoreductase
KEGG reaction R05218

Equation
2 Cob(II)yrinate a,c diamide + Reduced FMN <=> 2 Cob(I)yrinate a,c diamide + FMN + 2 H+

Compounds
FMN (C00061, C17H21N4O9P)
H+ (C00080, H)
Reduced FMN (C01847, C17H23N4O9P)
Cob(II)yrinate a,c diamide (C06504, C45H61CoN6O12)
Cob(I)yrinate a,c diamide (C06505, C45H61CoN6O12)

Substrate-product pairs
FMN / Reduced FMN (RC00126)
Cob(II)yrinate a,c diamide / Cob(I)yrinate a,c diamide (RC01010)

Pathways
Porphyrin metabolism (map00860)
Metabolic pathways (map01100)

Enzymes
(EC 1.16.8.-)

Orthologs
cob(II)yrinic acid a,c-diamide reductase (cobR, K13786)

Cross-references
RHEA: 24303
